Peptidoglycan recycling in Zymomonas mobilis subsp. mobilis (strain ATCC 31821 / ZM4 / CP4)

Class: Cell wall biogenesis

Member: Anhydro-N-acetylmuramic acid kinase, gene anmK (ZMO1642), UniProt Q5NLZ4, EC 2.7.1.170
  1,6-anhydro-N-acetyl-beta-muramate + ATP + H2O = N-acetyl-D-muramate 6-phosphate + ADP + H(+) [RHEA:24952]
  Function: Catalyzes the specific phosphorylation of 1,6-anhydro-N-acetylmuramic acid (anhMurNAc) with the simultaneous cleavage of the 1,6-anhydro ring, generating MurNAc-6-P. Is required for the utilization of anhMurNAc either imported from the medium or derived from its own cell wall murein, and thus plays a role in cell wall recycling.
  Evidence for the pathway: by sequence model
